Enzyme: Rps6ka3
Organism: Mus musculus
Source: iPTMnet
Note: the organism is that of the substrates

Substrates (phosphorylation sites) (2):
- Nfatc4 (nuclear factor of activated T cells, cytoplasmic, calcineurin dependent 4): S281 (SIGNOR); S285 (SIGNOR); S289 (SIGNOR); S344 (SIGNOR); PMID 17213202
- Rps6ka3 (ribosomal protein S6 kinase A3): S386 (UniProt); PMID 10480933
